# Pterosterone
KEGG compound C08838

## Properties
  Formula: C27H44O7
  Exact mass: 480.3087
  Mol weight: 480.63

## Classification
  Phytochemical compounds > Terpenoids > Steroids > Cholestane

## Cross-references
  CAS: 18089-44-6
  PubChem: 11031
  ChEBI: 8629
  KNApSAcK: C00003670
  NIKKAJI: J13.916E
